Regulon: BirA regulon
Species: Lactococcus lactis subsp. lactis Il1403
Database: RegPrecise 3
Biological process: Biotin biosynthesis
Effector: Biotin
Regulator family: BirA
Regulator locus tag: L0191
Regulog: BirA - Streptococcaceae
Regulator type: Transcription factor
Regulation mode: repressor
Size: 5 genes in 2 operons
Method: comparative genomics reconstruction; positions are relative to the first gene's start codon

Regulated operons:
Operon yhfT-yhfS
  Site: ACAGTAACC-(16)-GTTAACTGT at -79 (score 7.4)
  yhfT (L24742): Long-chain-fatty-acid--CoA ligase (EC 6.2.1.3)
  yhfS (L25946): Putative acetyl-CoA acetyltransferase (EC 2.3.1.9)
Operon bioY2-birA-yemC
  Site: ACAGTTAAC-(16)-GGTTACTGT at -99 (score 7.4)
  bioY2 (L24031): Substrate-specific component BioY of biotin ECF transporter
  birA (L0191): Biotin biosynthesis repressor; Biotin-protein ligase (EC 6.3.4.15)
  yemC (L200067): Zinc finger protein
